Lipid tales on viral replication and transmission
Lipid tales on viral replication and transmission. Nihal Altan-Bonnet. Trends Cell Biol. ;27(3):201-213. PMC5318230, F1

Many plant and insect vectored animal (+) ssRNA viruses utilize the surface of PE/cholesterol rich membranes for genome replication. Organelles with pre-existing pools of PE and cholesterol such as mitochondria and peroxisomes are hijacked and further enriched in these lipids. In contrast, many human and animal (+) ssRNA viruses appear to rely on PI4P and cholesterol enriched membranes for replication. Upon infection, these viruses hijack host Type III PI4 kinases and cholesterol trafficking pathways to transform the secretory pathway membranes (ER, Golgi, TGN) into replication organelles that are highly enriched in PI4P and cholesterol. The PE/cholesterol and PI4P/cholesterol enriched membranes facilitate viral RNA synthesis by helping dock and concentrate viral replication proteins; by stimulating viral enzymatic reactions; and by generating high curvature membrane pockets that can concentrate and segregate viral replication machinery from the host innate immune defenses.
